MARK1 (microtubule affinity regulating kinase 1)
Homo sapiens, CollecTRI2

Regulator class: other regulator or complex
Content: signed links from curated resources and from text mining of abstracts (ExTRI2); counts in brackets are statements of an increase or a decrease

Activated targets (1):
- CDH1 (cadherin 1): GOA; PMID 31281935

Repressed targets (2):
- CDH2 (cadherin 2): GOA; PMID 31281935
- VIM (vimentin): GOA; PMID 31281935
